MNXR180439: Average PI Lipid

Reaction: CMP + diphosphate + 2 CoA + Phosphatidylinositol = CTP + myo-inositol + 2 Carbon + sn-glycerol 3-phosphate + H2O
Not balanced or not checked.
Compounds:
- CMP (MNXM1103302; chebi:60377), C9H12N3O8P, charge -2, SMILES NC1=NC(=O)N([C@@H]2O[C@H](COP(=O)([O-])[O-])[C@@H](O)[C@H]2O)C=C1
- diphosphate (MNXM11; chebi:33019), HO7P2, charge -3, SMILES [H]OP(=O)([O-])OP(=O)([O-])[O-]
- CoA (MNXM727276; chebi:57287), C21H32N7O16P3S, charge -4, SMILES CC(C)(COP(=O)([O-])OP(=O)([O-])OC[C@H]1O[C@@H](N2C=NC3=C2N=CN=C3N)[C@H](O)[C@@H]1OP(=O)([O-])[O-])[C@@H](O)C(=O)NCCC(=O)NCCS
- Phosphatidylinositol (MNXM730331; seedM:cpd11715), C11H16O13P*2, charge -1, SMILES [*]C(=O)OC[C@@H](COP(=O)([O-])O[C@@H]1[C@H](O)[C@H](O)[C@@H](O)[C@H](O)[C@H]1O)OC([*])=O
- CTP (MNXM1103718; chebi:37563), C9H12N3O14P3, charge -4, SMILES NC1=NC(=O)N([C@@H]2O[C@H](COP(=O)([O-])OP(=O)([O-])OP(=O)([O-])[O-])[C@@H](O)[C@H]2O)C=C1
- myo-inositol (MNXM1105941; chebi:17268), C6H12O6, charge 0, SMILES O[C@H]1[C@H](O)[C@@H](O)[C@H](O)[C@@H](O)[C@H]1O
- Carbon (MNXM16525; keggC:C06265)
- sn-glycerol 3-phosphate (MNXM66; chebi:57597), C3H7O6P, charge -2, SMILES O=P([O-])([O-])OC[C@H](O)CO
- H2O (WATER; mnx:WATER), H2O, charge 0, SMILES [H]O[H]
EC numbers: 2.3.1.15 (glycerol-3-phosphate 1-O-acyltransferase); 2.3.1.51 (1-acylglycerol-3-phosphate O-acyltransferase); 2.7.7.41 (phosphatidate cytidylyltransferase); 2.7.8.11 (CDP-diacylglycerol--inositol 3-phosphatidyltransferase)

The same reaction in each source database:
- ModelSEED rxn33928 (Average PI Lipid; JM_Cre_227): H2O + CTP + Glycerol-3-phosphate + L-Inositol + 2 C = 2 CoA + PPi + CMP + Phosphatidylinositol
